Pathway figure: Myricetin Attenuates IMQ-Induced Psoriatic Inflammation Through Multi-Target Modulation: Evidence from Network Pharmacology and Experimental Validation
Paper: Myricetin Attenuates IMQ-Induced Psoriatic Inflammation Through Multi-Target Modulation: Evidence from Network Pharmacology and Experimental Validation. Deqiao Qin, et al. Pharmaceuticals (Basel). 2025 Dec;18(12). PMC12735480, F6
Automatic matches of the figure's words to Homo sapiens gene names (unchecked): EGFR, MMP9, PTGS2, TH
Automatic matches of the figure's words to Mus musculus gene names (unchecked): Egfr, Mmp9, Ptgs2, Th

Caption: The schematic diagram shows the effect and mechanism of Myr alleviates IMQ-induced psoriatic inflammation by inhibiting the EGFR/AKT Signaling Pathway
